D-myo-inositol 1,3,4-trisphosphate 1-phosphohydrolase
KEGG reaction R03427

## Equation
1D-myo-Inositol 1,3,4-trisphosphate + H2O <=> D-myo-Inositol 3,4-bisphosphate + Orthophosphate

## Compounds
* H2O (C00001, H2O)
* Orthophosphate (C00009, H3PO4)
* 1D-myo-Inositol 1,3,4-trisphosphate (C01243, C6H15O15P3)
* D-myo-Inositol 3,4-bisphosphate (C04063, C6H14O12P2)

## Substrate-product pairs
* 1D-myo-Inositol 1,3,4-trisphosphate / D-myo-Inositol 3,4-bisphosphate (RC00078)

## Pathways
* Inositol phosphate metabolism (map00562)
* Metabolic pathways (map01100)

## Modules
* Inositol phosphate metabolism, Ins(1,3,4,5)P4 => Ins(1,3,4)P3 => myo-inositol (M00131)

## Enzymes
* inositol-1,4-bisphosphate 1-phosphatase (EC 3.1.3.57)

## Orthologs
* inositol polyphosphate 1-phosphatase (INPP1, K01107): human INPP1
* 3'(2'), 5'-bisphosphate nucleotidase / inositol polyphosphate 1-phosphatase (SAL, K15422): Arabidopsis AT5G09290, SAL1, AT5G63990, SAL2

## Cross-references
* RHEA: 70322
